Organism: Mus musculus

Receptors in cell-cell communication lists:
1. Il1rap (Interleukin-1 receptor accessory protein): listed by ConnectomeDB2025, OmniPath ligrecextra; stimulation; PMID 14734551
2. Il1rl2 (Interleukin-1 receptor-like 2): listed by ConnectomeDB2025, OmniPath ligrecextra; stimulation; PMID 14734551, 30452921, 11466363
3. Il1rl2+Il1rap: listed by CellChatDB v2; IL1 signalling; secreted signaling; KEGG: mmu04060
4. Il36rn (Interleukin-36 receptor antagonist protein): listed by OmniPath ligrecextra; PMID 29180446

Ligand: Il36a
Protein name: Interleukin-36 alpha